phosphatidylinositol mannoside (tuberculosis) (cpd15920) in ModelSEED biochemistry

formula C50H94O18P, charge -1, mass 1013.0

BiGG PIM1

Formed in:
- GDP-mannose + phosphatidyl 1D myo inositol (C16:0, C19:0) <=> GDP + H+ + phosphatidylinositol mannoside (tuberculosis) (rxn10734)
Consumed in:
- GDP-mannose + phosphatidylinositol mannoside (tuberculosis) <=> GDP + H+ + phosphatidylinositol mannoside di-mannose (tuberculosis) (rxn10743)
- Palmitoyl-CoA + phosphatidylinositol mannoside (tuberculosis) <=> CoA + acyl phosphatidylinositol mannoside (tuberculosis) (rxn10764)